An enzyme

## Reaction
- 6-sulfo-alpha-D-quinovose = 6-sulfo-beta-D-quinovose

## Reactions in KEGG
- 6-Sulfo-alpha-D-quinovose <=> 6-Sulfo-beta-D-quinovose (R12314)

## Substrates
- 6-sulfo-alpha-D-quinovose

## Products
- 6-sulfo-beta-D-quinovose

The enzyme described above: sulfoquinovose mutarotase
EC 5.1.3.43
Class: Isomerases > Racemases and epimerases > Acting on carbohydrates and derivatives
Systematic name: 6-sulfo-D-quinovose 1-epimerase

## Comment
- The enzyme is found in bacteria that possess sulfoglycolytic pathways. The enzyme can also act on other aldohexoses such as D-galactose, D-glucose, D-glucose-6-phosphate, and D-glucuronate, but with lower efficiency. Does not act on D-mannose.

## Orthologs
- sulfoquinovose mutarotase (K28636): E. coli yihR

## History
- EC 5.1.3.43 created 2019

## References
- Abayakoon P et al. Discovery and characterization of a sulfoquinovose mutarotase using kinetic analysis at equilibrium by exchange spectroscopy. Biochem J 475:1371-1383 (2018) PMID:29535276
